EC 2.1.1.315: 27-O-demethylrifamycin SV methyltransferase (BRENDA)
Reaction: S-adenosyl-L-methionine + 27-O-demethylrifamycin SV = S-adenosyl-L-homocysteine + rifamycin SV
Class: Transferases > Transferring one-carbon groups > Methyltransferases
Synonyms: AdoMet:27-O-demethylrifamycin SV methyltransferase
KEGG pathways: Biosynthesis of ansamycins; Biosynthesis of secondary metabolites
MetaCyc pathways: rifamycin B biosynthesis

Protein in Amycolatopsis mediterranei: studied in [Xu 2003]
Natural substrates and products in Amycolatopsis mediterranei: S-adenosyl-L-methionine + 27-O-demethylrifamycin SV -> S-adenosyl-L-homocysteine + rifamycin SV (the enzyme is involved in biosynthesis of rifamycin B) [Xu 2003]
Substrates and products in Amycolatopsis mediterranei: poor methylation of S-adenosyl-L-methionine [Xu 2003]; S-adenosyl-L-methionine + 27-O-demethylrifamycin SV -> S-adenosyl-L-homocysteine + rifamycin SV (the enzyme does not catalyze the methylation of rifamycin SV or rifamycin W) [Xu 2003]
Metals and ions in Amycolatopsis mediterranei: the purified enzyme does not require a divalent cation for catalytic activity [Xu 2003]
Inhibitors (-) in Amycolatopsis mediterranei: Ca2+ (inhibits slightly) [Xu 2003]; Co2+ (strong inhibition) [Xu 2003]; Mg2+ (inhibits slightly) [Xu 2003]; Ni2+ (strong inhibition) [Xu 2003]; Zn2+ (strong inhibition) [Xu 2003]
KM in Amycolatopsis mediterranei: 0.018 mM for 27-O-demethylrifamycin SV (pH 8.0, 30°C) [Xu 2003]; 0.0193 mM for S-adenosyl-L-methionine (pH 8.0, 30°C) [Xu 2003]
kcat in Amycolatopsis mediterranei: 87 s-1 for 27-O-demethylrifamycin SV (pH 8.0, 30°C) [Xu 2003]
kcat/KM in Amycolatopsis mediterranei: 4833 mM-1 s-1 for 27-O-demethylrifamycin SV (pH 8.0, 30°C) [Xu 2003]
Function in Amycolatopsis mediterranei: malfunction (frameshift inactivation of rif orf14 generates a mutant that produces no rifamycin B, but accumulates 27-O-demethylrifamycin SV as the major new metabolite, together with a small quantity of 27-O-demethyl-25-O-desacetylrifamycin SV) [Xu 2003]
Subunits in Amycolatopsis mediterranei: x * 33800, His-tagged protein, calculated from sequence [Xu 2003]
Molecular weight in Amycolatopsis mediterranei: 33800 Da (x * 33800, His-tagged protein, calculated from sequence) [Xu 2003]; 100000 Da (non-denaturing PAGE) [Xu 2003]
pH optimum in Amycolatopsis mediterranei: 7.5-8 [Xu 2003]; 8 (assay at) [Xu 2003]
pH range in Amycolatopsis mediterranei: 6-8.5 (pH 6.0: about 20% of maximal activity, pH 8.5: about 70% of maximal activity) [Xu 2003]
Temperature optimum in Amycolatopsis mediterranei: 30 °C (assay at) [Xu 2003]
Cloning in Amycolatopsis mediterranei: expression in Escherichia coli as a polyhistidine-tagged polypeptide [Xu 2003]
Names used in Amycolatopsis mediterranei: AdoMet:27-O-demethylrifamycin SV methyltransferase [Xu 2003]

Protein in Amycolatopsis mediterranei S699: studied in [Xu 2003]
Natural substrates and products in Amycolatopsis mediterranei S699: S-adenosyl-L-methionine + 27-O-demethylrifamycin SV -> S-adenosyl-L-homocysteine + rifamycin SV (the enzyme is involved in biosynthesis of rifamycin B) [Xu 2003]
Substrates and products in Amycolatopsis mediterranei S699: poor methylation of S-adenosyl-L-methionine [Xu 2003]; S-adenosyl-L-methionine + 27-O-demethylrifamycin SV -> S-adenosyl-L-homocysteine + rifamycin SV (the enzyme does not catalyze the methylation of rifamycin SV or rifamycin W) [Xu 2003]

References:
[Xu 2003] Xu, J.; Mahmud, T.; Floss, H.G. Isolation and characterization of 27-O-demethylrifamycin SV methyltransferase provides new insights into the post-PKS modification steps during the biosynthesis of the antitubercular drug rifamycin B by Amycolatopsis mediterranei S699 (2003), Arch. Biochem. Biophys., 411, 277-288.